[protein]-C-terminal S-[(2E,6E)-farnesyl]-L-cysteine (cpd42243) in ModelSEED biochemistry

Formed in:
- H2O + [protein]-C-terminal S-[(2E,6E)-farnesyl]-L-cysteine methyl ester <=> H+ + Methanol + [protein]-C-terminal S-[(2E,6E)-farnesyl]-L-cysteine (rxn52641)
Consumed in:
- S-Adenosyl-L-methionine + [protein]-C-terminal S-[(2E,6E)-farnesyl]-L-cysteine <=> S-Adenosyl-homocysteine + [protein]-C-terminal S-[(2E,6E)-farnesyl]-L-cysteine methyl ester (rxn49422)